Jogan'ippo
KEGG drug D09112

## Properties
* Component: Allume, Glycyrrhiza, Coptis rhizome, Phellodendron bark, Safflower

## Efficacy
* Anti-inflammatory

## Classification
* Risk category of Japanese OTC drugs > Second-class OTC drugs > TCM formulas > Jogan'ippo
* Traditional Chinese Medicine in Japan > Formulas > Other formulas > Formulas for eye disease treatment
* Traditional Chinese Medicine in Japan > Formulas > Other formulas > Formulas for external use

## Cross-references
* PubChem: 96025792
